Organism: Trichoderma reesei (strain QM6a) (Filamentous fungus) (Hypocrea jecorina)

Member: Non-reducing polyketide synthase dia1, gene dia1, UniProt G0RVB3, EC 2.3.1.-
  holo-[ACP] + 6 malonyl-CoA + acetyl-CoA + 6 H(+) => 3,5,7,9,11,13-hexaoxotetradecanoyl-[ACP] + 6 CO2 + 7 CoA [RHEA:64484] PMID:42346533
  Cofactors: pantetheine 4'-phosphate
  Function: Non-reducing polyketide synthase; part of the gene cluster that mediates the biosynthesis of diaporthinic acid (PubMed:42346533). The non-reducing polyketide synthase dia1 performs the condensation of one acetyl-CoA starter unit with 6 malonyl-CoA units to produce dihydrocitreoisocoumarin. As dia1 lacks a releasing domain, the thioesterase dia2 is necessary to break the thioester bond and release dihydrocitreoisocoumarin from dia1 (PubMed:42346533). The short chain dehydrogenase dia3 and the bifunctional methyltransferase-halogenase dia5 then act simultaneously, resulting in the formation of dichlorodiaporthin. The halogenase domain of dia5 catalyzes the dichlorination of dehydrocitreoisocoumarin, the short chain dehydrogenase dia3 is site-selective toward the C10 ketone for dihydrocitreoisocoumarin reduction and the methyltransferase domain of dia5 performs 6-O methylation to produce dichlorodiaporthin. Finally, the FAD-dependent monooxygenase dia4 catalyzes the oxidation of dichlorodiaporthin to diaporthinic acid (PubMed:42346533).
  Evidence for the pathway: experimental (PMID:42346533)
Member: Thioesterase dia2, gene dia2, UniProt G0RVB4, EC 3.1.2.-
  3,5,7,9,11,13-hexaoxotetradecanoyl-[ACP] => dehydrocitreoisocoumarin + holo-[ACP] + H2O [RHEA:64492] PMID:42346533
  Cofactors: Zn(2+)
  Evidence for the pathway: experimental (PMID:42346533)
Member: Short chain dehydrogenase dia3, gene dia3, UniProt G0RVB1, EC 1.1.1.-
  Function: Short chain dehydrogenase; part of the gene cluster that mediates the biosynthesis of diaporthinic acid (PubMed:42346533). Within the pathway, dia3 is involved in the transformation of dihydrocitreoisocoumarin into dichlorodiaporthin. More specifically, it might catalyze the oxidation of the C10 ketone of dihydrocitreoisocoumarin (PubMed:42346533). Dia3 is not exclusively participating in the biosynthetic pathway of diaporthinic acid, but might also catalyze other reactions (PubMed:42346533). The non-reducing polyketide synthase dia1 performs the condensation of one acetyl-CoA starter unit with 6 malonyl-CoA units to produce dihydrocitreoisocoumarin. As dia1 lacks a releasing domain, the thioesterase dia2 is necessary to break the thioester bond and release dihydrocitreoisocoumarin from dia1 (PubMed:42346533). The short chain dehydrogenase dia3 and the methyltransferase-halogenase dia5 then act simultaneously, resulting in the formation of dichlorodiaporthin. The halogenase domain of dia5 catalyzes the dichlorination of dehydrocitreoisocoumarin, the short chain dehydrogenase dia3 is site-selective toward the C10 ketone for dihydrocitreoisocoumarin reduction and the methyltransferase domain of dia5 performs 6-O methylation to produce dichlorodiaporthin. Finally, the FAD-dependent monooxygenase dia4 catalyzes the oxidation of dichlorodiaporthin to diaporthinic acid (PubMed:42346533).
  Evidence for the pathway: experimental (PMID:42346533)
Member: FAD-dependent monooxygenase dia4, gene dia4, UniProt G0RVA9, EC 1.-.-.-
  Cofactors: FAD
  Function: FAD-dependent monooxygenase; part of the gene cluster that mediates the biosynthesis of diaporthinic acid (PubMed:42346533). Dia4 catalyzes the last step of the pathway by oxidizing dichlorodiaporthin to produce diaporthinic acid (PubMed:42346533). The non-reducing polyketide synthase dia1 performs the condensation of one acetyl-CoA starter unit with 6 malonyl-CoA units to produce dihydrocitreoisocoumarin. As dia1 lacks a releasing domain, the thioesterase dia2 is necessary to break the thioester bond and release dihydrocitreoisocoumarin from dia1 (PubMed:42346533). The short chain dehydrogenase dia3 and the methyltransferase-halogenase dia5 then act simultaneously, resulting in the formation of dichlorodiaporthin. The halogenase domain of dia5 catalyzes the dichlorination of dehydrocitreoisocoumarin, the short chain dehydrogenase dia3 is site-selective toward the C10 ketone for dihydrocitreoisocoumarin reduction and the methyltransferase domain of dia5 performs 6-O methylation to produce dichlorodiaporthin. Finally, the FAD-dependent monooxygenase dia4 catalyzes the oxidation of dichlorodiaporthin to diaporthinic acid (PubMed:42346533).
  Evidence for the pathway: experimental (PMID:42346533)
Member: Highly reducing polyketide synthase sor1, gene sor1, UniProt G0R6S8, EC 2.3.1.-
  Function: Highly reducing polyketide synthase; part of the gene cluster that mediates the biosynthesis of sorbicillinoids, a diverse group of yellow secondary metabolites including trichotetronine, dihydrotrichodimer ether A, ustisorbicillinol B, demethyltrichodimerol and trichodimerol. Sorbicillinoids restrict growth of competing pathogenic fungi but not of bacteria (PubMed:28809958, PubMed:29104566). Sorbicillinoids function as inhibitors mycelial growth and sporulation to prevent overgrowth. They also maintain cell wall integrity to increase tolerance in response to abiotic and biotic stresses (By similarity). Sorbicillinoids biosynthesis requires the action of two PKSs. Sor1 iteratively combines three acetyl units and the growing chain is modified by the ketoacyl reductase subunit, and optional by the enoyl reductase subunit in the second cycle. The polyketide is then handed over to the PKS sor2, which adds three more acetyl units, and two methyl groups. Sor2 releases an aldehyde, which undergoes spontaneous cyclization resulting in the formation of sorbicillin or 2',3'-dihydrosorbicillin (PubMed:28809958). The monooxygenase sor5 oxidizes sorbicillin and 2',3'-dihydrosorbicillin to 2',3'-dihydrosorbicillinol and sorbicillinol, respectively. The MFS transporter sor6, embedded in the cell membrane, manages the transport of sorbicillinol across the membrane outside the cell where the oxidoreductase sor8 further converts sorbicillinol into oxosorbicillinol. Sor8 can also convert sorbicillinol into a broad scope of other sorbicillinoids such as epoxysorbicillinol, disorbicillinol, bisvertinolon, and dihydrobisvertinolone (Probable).
  Evidence for the pathway: experimental (PMID:28809958)
Member: Non-reducing polyketide synthase sor2, gene sor2, UniProt G0R6S9, EC 2.3.1.-
  Cofactors: pantetheine 4'-phosphate
  Function: Non-reducing polyketide synthase; part of the gene cluster that mediates the biosynthesis of sorbicillinoids, a diverse group of yellow secondary metabolites including trichotetronine, dihydrotrichodimer ether A, ustisorbicillinol B, demethyltrichodimerol and trichodimerol. Sorbicillinoids restrict growth of competing pathogenic fungi but not of bacteria (PubMed:28809958, PubMed:29104566). Sorbicillinoids function as inhibitors mycelial growth and sporulation to prevent overgrowth. They also maintain cell wall integrity to increase tolerance in response to abiotic and biotic stresses (By similarity). Sorbicillinoids biosynthesis requires the action of two PKSs. Sor1 iteratively combines three acetyl units and the growing chain is modified by the ketoacyl reductase subunit, and optional by the enoyl reductase subunit in the second cycle. The polyketide is then handed over to the PKS sor2, which adds three more acetyl units, and two methyl groups. Sor2 releases an aldehyde, which undergoes spontaneous cyclization resulting in the formation of sorbicillin or 2',3'-dihydrosorbicillin (PubMed:28809958). The monooxygenase sor5 oxidizes sorbicillin and 2',3'-dihydrosorbicillin to 2',3'-dihydrosorbicillinol and sorbicillinol, respectively. The MFS transporter sor6, embedded in the cell membrane, manages the transport of sorbicillinol across the membrane outside the cell where the oxidoreductase sor8 further converts sorbicillinol into oxosorbicillinol. Sor8 can also convert sorbicillinol into a broad scope of other sorbicillinoids such as epoxysorbicillinol, disorbicillinol, bisvertinolon, and dihydrobisvertinolone (Probable).
  Evidence for the pathway: experimental (PMID:28809958)
Member: FAD-dependent monooxygenase sor5, gene sor5, UniProt G0R6T0, EC 1.-.-.-
  Cofactors: FAD
  Location: Membrane; Single-pass membrane protein
  Function: FAD-dependent monooxygenase; part of the gene cluster that mediates the biosynthesis of sorbicillinoids, a diverse group of yellow secondary metabolites that restrict growth of competing pathogenic fungi but not of bacteria (PubMed:28809958, PubMed:29104566). Within the pathway, sor5 oxidizes sorbicillin and 2',3'-dihydrosorbicillin to 2',3'-dihydrosorbicillinol and sorbicillinol, respectively (By similarity). Both NADH and NADPH are accepted as cosubstrate, with NADH having a higher overall catalytic efficiency (By similarity). Sorbicillinoids biosynthesis requires the action of two PKSs. Sor1 iteratively combines three acetyl units and the growing chain is modified by the ketoacyl reductase subunit, and optional by the enoyl reductase subunit in the second cycle. The polyketide is then handed over to the PKS sor2, which adds three more acetyl units, and two methyl groups. Sor2 releases an aldehyde, which undergoes spontaneous cyclization resulting in the formation of sorbicillin or 2',3'-dihydrosorbicillin. The monooxygenase sor5 oxidizes sorbicillin and 2',3'-dihydrosorbicillin to 2',3'-dihydrosorbicillinol and sorbicillinol, respectively. The MFS transporter sor6, embedded in the cell membrane, manages the transport of sorbicillinol across the membrane outside the cell where the oxidoreductase sor8 further converts sorbicillinol into oxosorbicillinol. Sor8 can also convert sorbicillinol into a broad scope of other sorbicillinoids such as epoxysorbicillinol, disorbicillinol, bisvertinolon, and dihydrobisvertinolone (Probable).
  Evidence for the pathway: experimental (PMID:28809958)
Member: Short chain dehydrogenase sor7, gene sor7, UniProt G0R6S7, EC 1.1.1.-
  Function: Short chain dehydrogenase; part of the SOR gene cluster that mediates the biosynthesis of sorbicillinoids, a diverse group of yellow secondary metabolites that restrict growth of competing pathogenic fungi but not of bacteria (PubMed:29104566). Sorbicillinoids biosynthesis requires the action of two PKSs (PubMed:28809958). The SOR cluster is required for the production of trichodimerol and dihydrotrichotetronin, with sor2 being sufficient for production of trichodimerol, but not dihydrotrichotetronin in the light (PubMed:28809958). Sor1 iteratively combines three acetyl units and the growing chain is modified by the ketoacyl reductase subunit, and optional by the enoyl reductase subunit in the second cycle (By similarity). The polyketide is then handed over to the PKS sor2, which adds three more acetyl units, and two methyl groups (By similarity). Sor2 releases an aldehyde, which undergoes spontaneous cyclization resulting in the formation of sorbicillin or 2',3'-dihydrosorbicillin (By similarity). The monooxygenase sor5 oxidizes sorbicillin and 2',3'-dihydrosorbicillin to 2',3'-dihydrosorbicillinol and sorbicillinol, respectively (PubMed:29104566). The oxidoreductase sor8 further converts sorbicillinol into oxosorbicillinol (PubMed:29104566). Sorbicillinol is the building block for the other sorbicillinoids such as disorbicillinol, bisvertinolon, dihydrobisvertinolone, and dihydrotrichotetronine (PubMed:28809958, PubMed:29104566).
  Evidence for the pathway: curator inference (PMID:28010735)
Member: FAD-linked oxidoreductase sor8, gene sor8, UniProt G0R6T3, EC 1.-.-.-
  Cofactors: FAD
  Function: FAD-linked oxidoreductase; part of the gene cluster that mediates the biosynthesis of sorbicillinoids, a diverse group of yellow secondary metabolites including trichotetronine, dihydrotrichodimer ether A, ustisorbicillinol B, demethyltrichodimerol and trichodimerol. Sorbicillinoids restrict growth of competing pathogenic fungi but not of bacteria (PubMed:28809958, PubMed:29104566). Within the pathway, sor8 is an extracellular enzyme that converts secreted sorbicillinol into oxosorbicillinol. SorD is a multifunctional enzyme that can also catalyze intermolecular Diels-Alder and Michael-addition dimerization reactions, and dimerization of a sorbicillinol derivative with oxosorbicillinol. It can convert sorbicillinol into a broad scope of other sorbicillinoids such as epoxysorbicillinol, disorbicillinol, bisvertinolon, and dihydrobisvertinolone (PubMed:29104566). Sorbicillinoids biosynthesis requires the action of two PKSs. Sor1 iteratively combines three acetyl units and the growing chain is modified by the ketoacyl reductase subunit, and optional by the enoyl reductase subunit in the second cycle. The polyketide is then handed over to the PKS sor2, which adds three more acetyl units, and two methyl groups. Sor2 releases an aldehyde, which undergoes spontaneous cyclization resulting in the formation of sorbicillin or 2',3'-dihydrosorbicillin. The monooxygenase sor5 oxidizes sorbicillin and 2',3'-dihydrosorbicillin to 2',3'-dihydrosorbicillinol and sorbicillinol, respectively. The MFS transporter sor6, embedded in the cell membrane, manages the transport of sorbicillinol across the membrane outside the cell where the oxidoreductase sor8 further converts sorbicillinol into oxosorbicillinol. Sor8 can also convert sorbicillinol into a broad scope of other sorbicillinoids such as epoxysorbicillinol, disorbicillinol, bisvertinolon, and dihydrobisvertinolone (Probable).
  Evidence for the pathway: curator inference (PMID:29104566)

Pathway: Secondary metabolite biosynthesis in Trichoderma reesei (strain QM6a) (Filamentous fungus) (Hypocrea jecorina).
